MNXR196812: reaction in the MetaNetX namespace

Reaction: 3 D-glucose + (3beta,12beta)-3,12-dihydroxydammar-24-en-20-yl beta-D-glucopyranoside = (20S)-ginsenoside Rb1 + 3 H2O
Mass and charge balanced.
Compounds:
- D-glucose (MNXM1364061; chebi:4167), C6H12O6, charge 0, SMILES OC[C@H]1OC(O)[C@H](O)[C@@H](O)[C@@H]1O
- (3beta,12beta)-3,12-dihydroxydammar-24-en-20-yl beta-D-glucopyranoside (MNXM1368177; seedM:cpd35012), C36H62O8, charge 0, SMILES CC(C)=CCCC(C)(O[C@@H]1O[C@H](CO)[C@@H](O)[C@H](O)[C@H]1O)[C@H]1CC[C@]2(C)[C@@H]1[C@H](O)C[C@H]1[C@@]3(C)CC[C@H](O)C(C)(C)[C@@H]3CC[C@]12C
- (20S)-ginsenoside Rb1 (MNXM726318; chebi:67989), C54H92O23, charge 0, SMILES CC(C)=CCC[C@](C)(O[C@@H]1O[C@H](CO[C@@H]2O[C@H](CO)[C@@H](O)[C@H](O)[C@H]2O)[C@@H](O)[C@H](O)[C@H]1O)[C@H]1CC[C@]2(C)[C@@H]1[C@H](O)C[C@@H]1[C@@]3(C)CC[C@H](O[C@@H]4O[C@H](CO)[C@@H](O)[C@H](O)[C@H]4O[C@@H]4O[C@H](CO)[C@@H](O)[C@H](O)[C@H]4O)C(C)(C)[C@@H]3CC[C@]12C
- H2O (WATER; mnx:WATER), H2O, charge 0, SMILES [H]O[H]

The same reaction in each source database:
- ModelSEED rxn47813: 3 H2O + ginsenoside Rb1 = 3 D-Glucose + (3beta,12beta)-3,12-dihydroxydammar-24-en-20-yl beta-D-glucopyranoside
